Pathway: lipopolysaccharide biosynthesis
Organism: Francisella tularensis subsp. holarctica (strain LVS)

Class: Bacterial outer membrane biogenesis

Member: 2-dehydro-3-deoxyphosphooctonate aldolase, gene kdsA (FTL_1535), UniProt Q2A271, EC 2.5.1.55
  D-arabinose 5-phosphate + phosphoenolpyruvate + H2O = 3-deoxy-alpha-D-manno-2-octulosonate-8-phosphate + phosphate [RHEA:14053]
  Location: Cytoplasm
  Evidence for the pathway: by sequence model
Member: 3-deoxy-manno-octulosonate cytidylyltransferase, gene kdsB (FTL_1399), UniProt Q2A2J8, EC 2.7.7.38
  3-deoxy-alpha-D-manno-oct-2-ulosonate + CTP = CMP-3-deoxy-beta-D-manno-octulosonate + diphosphate [RHEA:23448]
  Location: Cytoplasm
  Evidence for the pathway: by sequence model
